ligustilide
Mus musculus, Comparative Toxicogenomics Database, MeSH C027820

Ligustilide results in increased expression of protein:
- Hmox1, Nqo1, Ugt1a1 (PMID 23441843)
- Kl (PMID 23973442)

Ligustilide results in decreased phosphorylation of protein:
- Akt1, Foxo1, Mapt (PMID 23973442)

Ligustilide results in increased expression of mRNA:
- Hmox1, Nqo1 (PMID 23441843)
- Kl (PMID 23973442)

Ligustilide results in decreased expression of protein:
- App (PMID 23973442)

Ligustilide results in decreased methylation of promoter:
- Nfe2l2 (PMID 23441843)

Interactions in context:
- ligustilide results in increased expression of and results in increased activity of CAT protein (PMID 23973442)
- ligustilide inhibits the reaction [Dextran Sulfate results in increased expression of CCL3 mRNA] (PMID 33130971)
- [ligustilide co-treated with lipopolysaccharide, E coli O55-B5] results in increased expression of CD36 mRNA (PMID 33130971)
- ligustilide inhibits the reaction [lipopolysaccharide, E coli O55-B5 results in increased phosphorylation of CHUK protein] (PMID 33130971)
- 2-chloro-5-nitrobenzanilide inhibits the reaction [ligustilide inhibits the reaction [lipopolysaccharide, E coli O55-B5 results in increased phosphorylation of FOS protein]] (PMID 33130971)
- ligustilide inhibits the reaction [lipopolysaccharide, E coli O55-B5 results in increased phosphorylation of FOS protein] (PMID 33130971)
- ligustilide inhibits the reaction [Dextran Sulfate results in increased expression of IL12B mRNA] (PMID 33130971)
- ligustilide inhibits the reaction [Dextran Sulfate results in increased expression of IL17A mRNA] (PMID 33130971)
- 2-chloro-5-nitrobenzanilide inhibits the reaction [ligustilide inhibits the reaction [lipopolysaccharide, E coli O55-B5 results in increased expression of IL1B mRNA]] (PMID 33130971)
- 2-chloro-5-nitrobenzanilide inhibits the reaction [ligustilide inhibits the reaction [lipopolysaccharide, E coli O55-B5 results in increased secretion of IL1B protein]] (PMID 33130971)
- ligustilide inhibits the reaction [Dextran Sulfate results in increased expression of IL1B mRNA] (PMID 33130971)
- ligustilide inhibits the reaction [Dextran Sulfate results in increased expression of IL1B protein] (PMID 33130971)
- ligustilide inhibits the reaction [lipopolysaccharide, E coli O55-B5 results in increased expression of IL1B mRNA] (PMID 33130971)
- ligustilide inhibits the reaction [lipopolysaccharide, E coli O55-B5 results in increased phosphorylation of IL1B protein] (PMID 33130971)
- ligustilide inhibits the reaction [lipopolysaccharide, E coli O55-B5 results in increased secretion of IL1B protein] (PMID 33130971)
- 2-chloro-5-nitrobenzanilide inhibits the reaction [ligustilide inhibits the reaction [lipopolysaccharide, E coli O55-B5 results in increased expression of IL6 mRNA]] (PMID 33130971)
- 2-chloro-5-nitrobenzanilide inhibits the reaction [ligustilide inhibits the reaction [lipopolysaccharide, E coli O55-B5 results in increased secretion of IL6 protein]] (PMID 33130971)
- ligustilide inhibits the reaction [Dextran Sulfate results in increased expression of IL6 mRNA] (PMID 33130971)
- ligustilide inhibits the reaction [Dextran Sulfate results in increased expression of IL6 protein] (PMID 33130971)
- ligustilide inhibits the reaction [lipopolysaccharide, E coli O55-B5 results in increased expression of IL6 mRNA] (PMID 33130971)
- ligustilide inhibits the reaction [lipopolysaccharide, E coli O55-B5 results in increased secretion of IL6 protein] (PMID 33130971)
- 2-chloro-5-nitrobenzanilide inhibits the reaction [ligustilide inhibits the reaction [lipopolysaccharide, E coli O55-B5 results in increased phosphorylation of and affects the localization of JUN protein]] (PMID 33130971)
- ligustilide inhibits the reaction [Dextran Sulfate results in increased expression of and affects the localization of JUN protein] (PMID 33130971)
- ligustilide inhibits the reaction [lipopolysaccharide, E coli O55-B5 results in increased phosphorylation of and affects the localization of JUN protein] (PMID 33130971)
- [ligustilide co-treated with lipopolysaccharide, E coli O55-B5] results in increased expression of LPL mRNA (PMID 33130971)
- ligustilide inhibits the reaction [Dextran Sulfate results in increased activity of MPO protein] (PMID 33130971)
- ligustilide inhibits the reaction [lipopolysaccharide, E coli O55-B5 results in decreased expression of and results in increased phosphorylation of NFKBIA protein] (PMID 33130971)
- 2-chloro-5-nitrobenzanilide inhibits the reaction [ligustilide inhibits the reaction [lipopolysaccharide, E coli O55-B5 results in increased expression of NOS2 mRNA]] (PMID 33130971)
- ligustilide inhibits the reaction [Dextran Sulfate results in increased activity of NOS2 protein] (PMID 33130971)
- ligustilide inhibits the reaction [lipopolysaccharide, E coli O55-B5 results in increased expression of NOS2 mRNA] (PMID 33130971)
- [ligustilide co-treated with lipopolysaccharide, E coli O55-B5] results in increased expression of PDK4 mRNA (PMID 33130971)
- ligustilide inhibits the reaction [Dextran Sulfate affects the localization of PPARG protein] (PMID 33130971)
- ligustilide inhibits the reaction [lipopolysaccharide, E coli O55-B5 affects the localization of PPARG protein] (PMID 33130971)
- ligustilide inhibits the reaction [lipopolysaccharide, E coli O55-B5 results in decreased expression of PPARG mRNA] (PMID 33130971)
- 2-chloro-5-nitrobenzanilide inhibits the reaction [ligustilide inhibits the reaction [lipopolysaccharide, E coli O55-B5 results in increased phosphorylation of and affects the localization of RELA protein]] (PMID 33130971)
- ligustilide inhibits the reaction [Dextran Sulfate results in increased expression of and affects the localization of RELA protein] (PMID 33130971)
- ligustilide inhibits the reaction [lipopolysaccharide, E coli O55-B5 results in increased phosphorylation of and affects the localization of RELA protein] (PMID 33130971)
- ligustilide results in increased expression of and results in increased activity of SOD2 protein (PMID 23973442)
- 2-chloro-5-nitrobenzanilide inhibits the reaction [ligustilide inhibits the reaction [lipopolysaccharide, E coli O55-B5 results in increased expression of TNF mRNA]] (PMID 33130971)
- 2-chloro-5-nitrobenzanilide inhibits the reaction [ligustilide inhibits the reaction [lipopolysaccharide, E coli O55-B5 results in increased secretion of TNF protein]] (PMID 33130971)
- ligustilide inhibits the reaction [Dextran Sulfate results in increased expression of TNF mRNA] (PMID 33130971)
- ligustilide inhibits the reaction [Dextran Sulfate results in increased expression of TNF protein] (PMID 33130971)
- ligustilide inhibits the reaction [lipopolysaccharide, E coli O55-B5 results in increased expression of TNF mRNA] (PMID 33130971)
- ligustilide inhibits the reaction [lipopolysaccharide, E coli O55-B5 results in increased secretion of TNF protein] (PMID 33130971)

Effects on cell and tissue processes:
- ligustilide affects ATP metabolic process, in Myocytes, Cardiac, Cell Line, Intracellular Space (PMID 32898504)
- [ligustilide affects ATP metabolic process] which results in increased abundance of Adenosine Triphosphate, in Myocytes, Cardiac, Cell Line, Intracellular Space (PMID 32898504)
- ligustilide results in increased cellular respiration, in Myocytes, Cardiac, Cell Line, Mitochondria (PMID 32898504)
- ligustilide results in decreased detection of oxidative stress, in Brain (PMID 23973442)
- ligustilide inhibits the reaction [Dextran Sulfate results in increased inflammatory response], in Colon (PMID 33130971)
- ligustilide inhibits the reaction [IL1B protein affects regulation of mitochondrial membrane potential], in Myocytes, Cardiac, Cell Line, Mitochondrial Membranes (PMID 32898504)
